Working model of the intracellular signaling pathway in the activation of mucous cell exocrine secretion by muscarinic cholinergic receptors
Role of Calcium and PKC in Salivary Mucous Cell Exocrine Secretion. D.J. Culp, et al. J Dent Res. 2011 Dec;90(12):1469-1476. PMC3215756, F3

Working model of the intracellular signaling pathway in the activation of mucous cell exocrine secretion by muscarinic cholinergic receptors. (Step 1 of Fig.) Salivary mucous cells express roughly equivalent amounts of muscarinic cholinergic M1 and M3 receptor subtypes that are coupled to the G proteins, Gq and G11 (). Binding of the parasympathetic neurotransmitter acetylcholine (A) to either receptor subtype (step 2) initiates the exchange of GTP for GDP binding to the α-subunits of Gq and G11 (step 3), resulting in dissociation of the G proteins (step 4) and the subsequent interaction of GTP-bound α-subunits to phosphatidylinositol 1,4,bisphosphate (PIP2)-specific phospholipase C (PLC) () (step 5). The subsequent activation of PLC generates inositol 1,4,5-trisphosphate (IP3) () and diacylglycerol (DAG) () (step 6). Interaction of IP3 with its cognate receptors (step 7) results in the release of Ca2+ from intracellular stores (step 8), associated presumably with the endoplasmic reticulum (). The initial transient release of Ca2+ from intracellular stores promotes the release of a fusion-competent pool of secretory granules at the apical membrane (step 9) and further induces the influx of extracellular Ca2+ through a store-operated Ca2+ entry mechanism (step 10), resulting in a sustained increase in intracellular free Ca2+ (). DAG in concert with the sustained increase in cell Ca2+ activates cPKC isoforms in a synergistic manner (step 11), possibly through DAG lowering the Ca2+ requirement of cPKCs (). One or more cPKC isoforms may be responsible for activating mechanisms (e.g., granule docking and priming) required for the latent (post-5 min in time-course experiments) and sustained release of the pool of secretory granules that are initially fusion-incompetent at the time of M1/M3 receptor activation (step 12). PKC-α is an attractive candidate in mediating one or more of the cPKC-dependent mechanisms regulating secretion, as indicated by its rapid and persistent activation upon muscarinic stimulation and continual accumulation in apical membrane regions.

Automatic matches of the figure's words to Homo sapiens gene names (unchecked): PRKCA, PLCE1, PLCG1, PLCB2, PLCZ1, PLCB4, PLCB1, PLCD3, PLCD4, PLCD1, PLCG2, PLCB3
